Organism: Arabidopsis thaliana
Source: PlantRegMap

Targets (5):
- CCR1 (AT1G15950), cinnamoyl coa reductase 1: FunTFBS, literature, motif, motif_CE, motif_DGF (seed coat)
- 4CL1 (AT1G51680), 4-coumarate:CoA ligase 1: FunTFBS, literature, motif, motif_CE, motif_DGF (seedling)
- C4H (AT2G30490), cinnamate-4-hydroxylase: FunTFBS, literature, motif, motif_CE, motif_DGF (seedling)
- PAL1 (AT2G37040), PHE ammonia lyase 1: FunTFBS, literature, motif, motif_CE, motif_DGF (seedling)
- HCT (AT5G48930), hydroxycinnamoyl-CoA shikimate/quinate hydroxycinnamoyl transferase: FunTFBS, literature, motif, motif_CE, motif_DGF (seedling)

Regulon: MYB63 regulon
Regulator gene: AT1G79180, myb domain protein 63
